Ndufa7 (MGI:MGI:1913666)
GO-CAM causal activity model. Organism: Mus musculus.

Other statements:
- Ndufa7 (located in mitochondrion (part of brain)) [PMID 14651853]
- Ndufa7 (located in mitochondrion (part of heart)) [PMID 14651853]
- Ndufa7 (located in mitochondrion (part of liver)) [PMID 14651853]
- Ndufa7 (located in mitochondrion (part of metanephros)) [PMID 14651853]
- Ndufa7 (located in mitochondrion) [PMID 18614015]